Causal activity model. Organism: Danio rerio.

1. activity of ddx27 [PMID 29518074]
   is causally upstream of or within step 2 (rRNA processing) [PMID 29518074]

2. rRNA processing
   occurs in: skeletal muscle myoblast [PMID 29518074]
   part of: ribosome biogenesis [PMID 29518074]

3. ribosome biogenesis
   occurs in: skeletal muscle myoblast [PMID 29518074]
   is causally upstream of skeletal muscle tissue development [PMID 29518074]

Gene products: ddx27

Model: ZDB-PUB-180711-10 ddx27 muscle cells